Map of specific pathways under imazapyr acid stress
Physiological and transcriptomic analysis of Spartina alterniflora in response to imazapyr acid stress. Yaning Liu, et al. BMC Plant Biol. 2025;25(NA). PMC12070581, F9

Map of specific pathways under imazapyr acid stress. (A) Valine, leucine and isoleucine biosynthesis. (B) protein processing in endoplasmic reticulum. (C) DNA replication. Boxes represent enzymes, small circles represent metabolites, and rounded boxes represent another metabolic pathway diagram. Green represents down-regulated gene, red represents up-regulated gene, and blue represents both up- and down-regulated gene. The expression of gene in this figure refers to comprehensive performance among in D7 vs. Control and D30 vs. Control

Automatic matches of the figure's words to Homo sapiens gene names (unchecked): SDS, SEC13, SVIP, 100187907, ATF6, PCNA, FEN1, LIG1
